Ligand: muscarine
Type: natural product

Targets:
nicotinic acetylcholine receptor α10 subunit [CHRNA10] (antagonist, selective; human; α9α10)
nicotinic acetylcholine receptor α9 subunit [CHRNA9] (antagonist, selective; human; (α9)5)
nicotinic acetylcholine receptor α9 subunit [CHRNA9] (antagonist, selective; human; α9α10)